Organism: Sus scrofa
EC: 1.1.1.184, 1.1.1.196, 1.1.1.197, 1.1.1.71, 1.1.1.189
Specific function: NADPH-dependent reductase with broad substrate specificity. Catalyzes the reduction of a wide variety of carbonyl compounds including quinones, prostaglandins, menadione, plus various xenobiotics. Catalyzes the reduction of the antitumor anthracyclines doxorubicin and daunorubicin to the cardiotoxic compounds doxorubicinol and daunorubicinol. Can convert prostaglandin E2 to prostaglandin F2-alpha (PubMed:1377683, PubMed:1597188). Can bind glutathione, which explains its higher affinity for glutathione-conjugated substrates. Catalyzes the reduction of S-nitrosoglutathione.
Domains: adh_short (PF00106)

## Reactions
2-benzylheptanal = 2-benzylheptan-1-ol (predicted data)
2-Methyl-3-phenylpropanal = 2-methyl-3-phenylpropan-1-ol (predicted data)
3-(2-hydroxyphenyl)prop-2-enal = 2-(3-hydroxyprop-1-en-1-yl)phenol (predicted data)
2-benzyloctanal = 2-benzyloctan-1-ol (predicted data)
3-Phenylpropanal = 3-Phenyl-1-propanol (predicted data)
R-CHOH-R'+NADP = R-CO-R'+NADPH (experimental data)
(5Z,13E)-(15S)-9-alpha,11-alpha,15-trihydroxyprosta-5,13-dienoate + NADP = (5Z,13E)-(15S)-11-alpha,15-dihydroxy-9-oxoprosta-5,13-dienoate + NADPH (experimental data)
(13E)-(15S)-11-alpha,15-dihydroxy-9-oxoprost-13-enoate + NADP = (13E)-11-alpha-hydroxy-9,15-dioxoprost-13-enoate + NADPH (experimental data)
reaction R02581 (experimental data)
4-(Methylnitrosamino)-1-(3-pyridyl)-1-butanone + NADPH+Hydrogen Ion = 4-(Methylnitrosamino)-1-(3-pyridyl)-1-butanol + NADP (experimental data; R09420)
3-(4-methoxyphenyl)prop-2-enal = 3-(4-methoxyphenyl)prop-2-en-1-ol (predicted data)
3-(4-methoxyphenyl)propanal = 3-(4-methoxyphenyl)propan-1-ol (predicted data)
3-Methyl-2-butenal = Prenol (predicted data)
3-(4,7-dimethoxy-2H-1,3-benzodioxol-5-yl)prop-2-enal = 3-(4,7-dimethoxy-2H-1,3-benzodioxol-5-yl)prop-2-en-1-ol (predicted data)
Mollicellin C = 7,14-dihydroxy-15-(hydroxymethyl)-6-methoxy-4,12-dimethyl-5-(3-methylbut-2-enoyl)-2,9-dioxatricyclo[9.4.0.0³,⁸]pentadeca-1(11),3(8),4,6,12,14-hexaen-10-one (predicted data)
Mollicellin E = 13-chloro-7,14-dihydroxy-15-(hydroxymethyl)-6-methoxy-4,12-dimethyl-5-(3-methylbut-2-enoyl)-2,9-dioxatricyclo[9.4.0.0³,⁸]pentadeca-1(11),3(8),4,6,12,14-hexaen-10-one (predicted data)
Mollicellin H = 5,14-dihydroxy-15-(hydroxymethyl)-7,12-dimethyl-6-(3-methylbut-2-en-1-yl)-2,9-dioxatricyclo[9.4.0.0³,⁸]pentadeca-1(11),3(8),4,6,12,14-hexaen-10-one (predicted data)
3-Aminopropionaldehyde = 3-aminopropan-1-ol (predicted data)
2-(methylamino)acetaldehyde = 2-(methylamino)ethan-1-ol (predicted data)
2-{4-[(1E)-1,2-diphenylbut-1-en-1-yl]phenoxy}acetaldehyde = 2-{4-[(1E)-1,2-diphenylbut-1-en-1-yl]phenoxy}ethan-1-ol (predicted data)
2-(dimethylamino)acetaldehyde = Dimethylethanolamine (predicted data)
Allysine = 2-amino-6-hydroxyhexanoic acid (predicted data)
2-Methylpropanal = Isobutanol (predicted data)
Propanal = Propyl alcohol (predicted data)
1-Oxo-1H-2-benzopyran-3-carboxaldehyde = 3-(hydroxymethyl)-1H-isochromen-1-one (predicted data)
3-(6,7-dimethoxy-2H-1,3-benzodioxol-5-yl)prop-2-enal = 3-(6,7-dimethoxy-2H-1,3-benzodioxol-5-yl)prop-2-en-1-ol (predicted data)
Citrusal = 8-(3-hydroxy-2,2-dimethylpropyl)-7-methoxy-2H-chromen-2-one (predicted data)

## Pathways
Arachidonic acid metabolism (map00590); Chemical carcinogenesis - DNA adducts (map05204); Chemical carcinogenesis - reactive oxygen species (map05208); Folate biosynthesis (map00790); Metabolism of xenobiotics by cytochrome P450 (map00980)

## Associated metabolites
13-Dihydrodaunorubicin

## Gene Ontology
Biological process: vitamin K metabolic process; drug metabolic process
Cellular component: cytoplasm
Molecular function: prostaglandin-E2 9-reductase activity; carbonyl reductase (NADPH) activity; 15-hydroxyprostaglandin dehydrogenase (NADP+) activity; 15-hydroxyprostaglandin-D dehydrogenase (NADP+) activity

## References
PMID 1377683, PMID 1597188, PMID 11279087

Protein: Carbonyl reductase [NADPH] 1 (gene CBR1, UniProt Q28960, HMDBP12177); also called 15-hydroxyprostaglandin dehydrogenase [NADP(+)], 20-beta-hydroxysteroid dehydrogenase, NADPH-dependent carbonyl reductase 1, Prostaglandin 9-ketoreductase, Prostaglandin-E(2) 9-reductase, PG-9-KR